MNXR159303: 2-lysophosphatidylcholine O-acyl transferase (18:1(9Z)/22:5(7Z,10Z,13Z,16Z,19Z))

Reaction: 1-18:1(9Z)-2-lysophosphatidylcholine + (7Z,10Z,13Z,16Z,19Z)-docosapentaenoyl-CoA = Phosphatidylcholine(18:1(9Z)/22:5(7Z,10Z,13Z,16Z,19Z)) + CoA
Not balanced or not checked.
Compounds:
- 1-18:1(9Z)-2-lysophosphatidylcholine (MNXM1091652; biggM:1agpc181)
- (7Z,10Z,13Z,16Z,19Z)-docosapentaenoyl-CoA (MNXM1092903; biggM:docos710131619coa)
- Phosphatidylcholine(18:1(9Z)/22:5(7Z,10Z,13Z,16Z,19Z)) (MNXM1093774; biggM:pc1819Z225n3)
- CoA (MNXM727276; chebi:57287), C21H32N7O16P3S, charge -4, SMILES CC(C)(COP(=O)([O-])OP(=O)([O-])OC[C@H]1O[C@@H](N2C=NC3=C2N=CN=C3N)[C@H](O)[C@@H]1OP(=O)([O-])[O-])[C@@H](O)C(=O)NCCC(=O)NCCS

The same reaction in each source database:
- BiGG LPCAT_OLE_DPA_sn2_c (2-lysophosphatidylcholine O-acyl transferase (18:1(9Z)/22:5(7Z,10Z,13Z,16Z,19Z))): Coenzyme A + Phosphatidylcholine(18:1(9Z)/22:5(7Z,10Z,13Z,16Z,19Z)) = 1-18:1(9Z)-2-lysophosphatidylcholine + (7Z,10Z,13Z,16Z,19Z)-docosapentaenoyl-CoA
